Pathway figure: Activation of innate immune signaling pathway by lipopolysaccharide (LPS) and tumor necrosis factor (TNF)
Paper: The Ubiquitination System within Bacterial Host–Pathogen Interactions. Vera Vozandychova, et al. Microorganisms. 2021 Mar;9(3):638. PMC8003559, F3
Possible Homo sapiens genes, matched automatically to the figure's text: TLR4, TRADD, MYD88, TRAF2, IRAK4, IRAK1, OTULIN, TRAF6

Caption: Activation of innate immune signaling pathway by lipopolysaccharide (LPS) and tumor necrosis factor (TNF). LPS is bound by toll-like receptor 4 (TLR4), and then adaptor protein MyD88 interacts with IRAK protein kinases. Recruitment of IRAK complex results in association with another adaptor protein, TRAF6, and this leads to IκB kinase (IKK) activation. NF-κB is a functional transcription factor after IκBα phosphorylation and subsequent dissociation of the complex of NF-κB and IκBα. IκBα, an inhibitor of NF-κB, can also be degraded by way of ubiquitination. Ubiquitinated IκB is degraded in proteasome and NF-κB moves to the nucleus, where it activates the proinflammatory cytokine transcription. A different way of activating the NF-κB pathway shown here is through binding of TNF by TNF receptor 1 (TNFR1). Adaptor protein TRADD recruits receptor-binding protein 1 (RIP1) and TNFR-associated factor TRAF2. RIP1 activates IKK complex and thus also NF-κB pathway. It is shown that A20 and otulin interact with Ub chains in the signaling pathway.
